MNXR99740: Fucosyltransferase 3 (galactoside 3(4)-L-fucosyltransferase, Lewis blood group included) 1

Reaction: GDP + Leb glycolipid = GDP-L-fucose + Type IH glycolipid
Not balanced or not checked.
Compounds:
- GDP (MNXM1103285; chebi:58189), C10H12N5O11P2, charge -3, SMILES NC1=NC2=C(N=CN2[C@@H]2O[C@H](COP(=O)([O-])OP(=O)([O-])[O-])[C@@H](O)[C@H]2O)C(=O)N1
- Leb glycolipid (MNXM163420; biggM:fucfucgalacglcgalgluside_cho)
- GDP-L-fucose (MNXM1364175; chebi:17009), C16H25N5O15P2, charge 0, SMILES C[C@@H]1OC(OP(=O)(O)OP(=O)(O)OC[C@H]2O[C@@H](N3C=NC4=C3N=C(N)NC4=O)[C@H](O)[C@@H]2O)[C@@H](O)[C@H](O)[C@@H]1O
- Type IH glycolipid (MNXM163601; biggM:fucgalacglcgalgluside_cho)

The same reaction in each source database:
- BiGG FUT34g_cho (Fucosyltransferase 3 (galactoside 3(4)-L-fucosyltransferase, Lewis blood group included) 1): GDP C10H12N5O11P2 + H+ + Leb glycolipid = GDP-L-fucose + Type IH glycolipid
